2-Hydroxypropyl-beta-cyclodextrin
Equus caballus, Comparative Toxicogenomics Database, MeSH D000073738

Interactions in context:
- [Curcumin analog co-treated with 2-Hydroxypropyl-beta-cyclodextrin] results in decreased activity of MPO protein (PMID 30342014)

Effects on cell and tissue processes:
- [Curcumin analog co-treated with 2-Hydroxypropyl-beta-cyclodextrin] inhibits the reaction [Tetradecanoylphorbol Acetate results in increased superoxide anion generation], in Neutrophils (PMID 30342014)
